Genome-scale metabolic model of Staphylococcus epidermidis ATCC 12228 (BioModels MODEL2012220002): sep00541
Organism: Staphylococcus epidermidis ATCC 12228
4 reactions and 4 genes.

1. Glucosamine-1-phosphate N-acetyltransferase (G1PACT), EC 2.3.1.157, 2.3.1.4
   Acetyl-CoA + D-Glucosamine 1-phosphate => N-Acetyl-D-glucosamine 1-phosphate + CoA + H+  (cytosol)
   Genes: NP_765839.1

2. UDP-N-acetylglucosamine diphosphorylase (UAGDP), EC 2.7.7.23
   N-Acetyl-D-glucosamine 1-phosphate + H+ + UTP => Diphosphate + UDP-N-acetyl-D-glucosamine  (cytosol)
   Genes: NP_765316.1 or NP_765839.1

3. UDP N acetylglucosamine diphosphorylase (UDPACGLP), EC 2.7.7.23
   N-Acetyl-D-glucosamine 1-phosphate + H+ + UTP => UDP-N-acetyl-D-galactosamine + Diphosphate  (cytosol)
   Genes: NP_765839.1

4. Mannose-6-phosphate isomerase (MAN6PI), EC 5.3.1.8
   D-Mannose 6-phosphate <=> D-Fructose 6-phosphate  (cytosol)
   Genes: NP_765298.1 or NP_765784.1

Genes: NP_765839.1, NP_765298.1, NP_765784.1, NP_765316.1